Automatic matches of the figure's words to Homo sapiens gene names (unchecked): IGF1, IGF1R, AR, IRS1, MTOR, ELK1, BAD

Caption: Similar signaling cascades involved with neuroprotection for insulin-like peptides and sex hormones. The insulin receptor (IR), insulin-like growth factor 1 receptor (IGF1R), and insulin-IGF1 hybrid receptor enact their neuroprotection through the mitogen-activated protein kinases-extracellular signal-related kinase (MAPK-ERK) or phosphoinositide 3-kinase (PI3K)-Akt pathways signaling cascades. Although IGF1R can directly activate the RAS-ERK pathway, both the insulin-like peptide receptors and the estrogen receptor alpha (ERα) firstly interact with insulin receptor substrate 1 (IRS-1) scaffolding proteins. ERα and the androgen receptor (AR) can also directly modulate PI3K-Akt and MAPK-ERK signaling. Both IRS-1 and p85 binding of PI3K are increased with ERα activation, leading to downstream Akt-derived inhibition of glycogen synthase kinase 3 (GSK3) and mammalian target of rapamycin (mTOR). GSK3, specifically, is involved with glycogen synthesis, while both effectors are involved in apoptosis. A similar effect may occur with AR’s ability to modulate p85 binding to PI3K. AR-induced MAPK-ERK signaling also results in ribosomal S6 kinase (Rsk) expression that can inhibit the pro-apoptosis bcl-2-associated death promoter protein, as well as effects on the ER, GSK3, and the ETS-like transcription factor, ELK1. Solid black arrows indicate downstream interaction. Dashed black arrows represent the influence of kinases or proteins on the cellular environment. Dashed blue arrows represent the binding capabilities of IGF1 and insulin across all three receptor types.
Paper: Integrating insulin-like growth factor 1 and sex hormones into neuroprotection: Implications for diabetes. Jacob Huffman, et al. World J Diabetes. 2017 Feb 15;8(2):45-55. PMC5320748, Figure 1
Pathway figure: Similar signaling cascades involved with neuroprotection for insulin-like peptides and sex hormones
